Metabolism of lipids (SBML model, repository systemsomicslab/MSLipidMapper) (part 3 of 6)

Organism: Plasmodium falciparum 3D7
Annotated as: Reactome R-PFA-556833, GO:0006629

This event has been computationally inferred from an event that has been demonstrated in another species.The inference is based on the homology mapping from PANTHER. Briefly, reactions for which all involved PhysicalEntities (in input, output and catalyst) have a mapped orthologue/paralogue (for complexes at least 75% of components must have a mapping) are inferred to the other species. High level events are also inferred for these events to allow for easier navigation.More details and caveats of the event inference in Reactome. For details on PANTHER see also: http://www.pantherdb.org/about.jsp

- PITPNM1,2,3 [cytosol]: symbol species_11132931; Reactome R-PFA-8869240; UniProt Q8IAY0; UniProt Q8IDI9; Reactome R-HSA-8869240. Derived from a Reactome DefinedSet. This is a list of alternative entities, any of which can perform the given function
- LINA [endoplasmic reticulum lumen]: symbol species_2046044; Reactome R-ALL-2046044. Derived from a Reactome SimpleEntity. This is a small compound
- PI3P [Golgi membrane]: symbol species_1806159; Reactome R-ALL-1806159. Derived from a Reactome SimpleEntity. This is a small compound
- PI4P [plasma membrane]: symbol species_392417; Reactome R-ALL-392417. Derived from a Reactome SimpleEntity. This is a small compound
- CoA-SH [mitochondrial matrix]: symbol species_29374; Reactome R-ALL-29374. Derived from a Reactome SimpleEntity. This is a small compound
- 2,3-TE-CoA [cytosol]: symbol species_5676634; Reactome R-ALL-5676634. Derived from a Reactome SimpleEntity. This is a small compound
- PPi [mitochondrial matrix]: symbol species_159450; Reactome R-ALL-159450. Derived from a Reactome SimpleEntity. This is a small compound
- PI [late endosome membrane]: symbol species_1806195; Reactome R-ALL-1806195. Derived from a Reactome SimpleEntity. This is a small compound
- TAG [endoplasmic reticulum membrane]: symbol species_1500594; Reactome R-ALL-1500594. Derived from a Reactome SimpleEntity. This is a small compound
- 18(S)-HEPE [cytosol]: symbol species_9020474; Reactome R-ALL-9020474. Derived from a Reactome SimpleEntity. This is a small compound
- ACSL1 [endoplasmic reticulum membrane]: symbol species_11124727; Reactome R-PFA-2046075; UniProt Q8I3L4; Reactome R-HSA-2046075. Derived from a Reactome Complex. Here is Reactomes nested structure for this complex: (18420, Q8I3L4). Reactome uses a nested structure for complexes, which cannot be fully represented in SBML Level 3 Version 1 core This complex/polymer has been computationally inferred (based on PANTHER) from a complex/polymer involved in an event that has been demonstrated in another species.
- LCFA(-) [extracellular region]: symbol species_8954142; Reactome R-ALL-8954142. Derived from a Reactome SimpleEntity. This is a small compound
- ETA [cytosol]: symbol species_1498751; Reactome R-ALL-1498751. Derived from a Reactome SimpleEntity. This is a small compound
- HCO3- [cytosol]: symbol species_111627; Reactome R-ALL-111627. Derived from a Reactome SimpleEntity. This is a small compound
- PTDSS2 [endoplasmic reticulum membrane]: symbol species_11124215; UniProt C0H5K9; Reactome R-PFA-1498817; Reactome R-HSA-1498817. Derived from a Reactome EntityWithAccessionedSequence. This is a protein
- ACSL1,3,5,6 [endoplasmic reticulum membrane]: symbol species_11120937; Reactome R-PFA-3878115; UniProt Q8I0V8; UniProt O96230; UniProt Q8I638; UniProt Q8I535; UniProt O97330; UniProt Q8I3L4; UniProt Q8I6Z1. Derived from a Reactome DefinedSet. This is a list of alternative entities, any of which can perform the given function
- SCD dimer [endoplasmic reticulum membrane]: symbol species_11128952; Reactome R-PFA-8854942; UniProt Q8I0W9; Reactome R-HSA-8854942. Derived from a Reactome Complex. Here is Reactomes nested structure for this complex: (2xQ8I0W9). Reactome uses a nested structure for complexes, which cannot be fully represented in SBML Level 3 Version 1 core This complex/polymer has been computationally inferred (based on PANTHER) from a complex/polymer involved in an event that has been demonstrated in another species.
- 1-acyl LPA [cytosol]: symbol species_1500604; Reactome R-ALL-1500604. Derived from a Reactome SimpleEntity. This is a small compound
- SDA-CoA [endoplasmic reticulum lumen]: symbol species_2046052; Reactome R-ALL-2046052. Derived from a Reactome SimpleEntity. This is a small compound
- PA [mitochondrial inner membrane]: symbol species_1524101; Reactome R-ALL-1524101. Derived from a Reactome SimpleEntity. This is a small compound
- MFSD2A [plasma membrane]: symbol species_11132643; UniProt Q8I3H5; Reactome R-PFA-5216203; Reactome R-HSA-5216203. Derived from a Reactome EntityWithAccessionedSequence. This is a protein
- PA [endoplasmic reticulum membrane]: symbol species_426755; Reactome R-ALL-426755. Derived from a Reactome SimpleEntity. This is a small compound
- 2-acyl LPC [endoplasmic reticulum membrane]: symbol species_975614; Reactome R-ALL-975614. Derived from a Reactome SimpleEntity. This is a small compound
- VLC3HA-CoA [cytosol]: symbol species_5676631; Reactome R-ALL-5676631. Derived from a Reactome SimpleEntity. This is a small compound
- PS [endoplasmic reticulum membrane]: symbol species_1500646; Reactome R-ALL-1500646. Derived from a Reactome SimpleEntity. This is a small compound
- PI3P [late endosome membrane]: symbol species_1806198; Reactome R-ALL-1806198. Derived from a Reactome SimpleEntity. This is a small compound
- L-selenocysteine-residue-GPX4(?-197) [cytosol]: symbol species_11124876; UniProt Q8I5T2 TPx(Gl); Reactome R-PFA-2142826; Reactome R-HSA-2142826; Reactome R-HSA-2161954. Derived from a Reactome EntityWithAccessionedSequence. This is a protein
- CoA-SH [cytosol]: symbol species_76194; Reactome R-ALL-76194. Derived from a Reactome SimpleEntity. This is a small compound
- FACoA [cytosol]: symbol species_75967; Reactome R-ALL-75967. Derived from a Reactome SimpleEntity. This is a small compound
- NADPH [endoplasmic reticulum lumen]: symbol species_113601; Reactome R-ALL-113601. Derived from a Reactome SimpleEntity. This is a small compound
- PCho [cytosol]: symbol species_1524071; Reactome R-ALL-1524071. Derived from a Reactome SimpleEntity. This is a small compound
- SACM1L [Golgi membrane]: symbol species_11124439; UniProt Q8IDF9; Reactome R-PFA-1806242; Reactome R-HSA-1806242. Derived from a Reactome EntityWithAccessionedSequence. This is a protein

Reactions
1. Elongation of arachidonyl-CoA to docosatetraenoyl-CoA: AA-CoA [endoplasmic reticulum lumen] + 2 NADPH [endoplasmic reticulum lumen] + Malonyl-CoA [endoplasmic reticulum lumen] => CoA-SH [endoplasmic reticulum lumen] + DTA-CoA [endoplasmic reticulum lumen] + CO2 [endoplasmic reticulum lumen] + H2O [endoplasmic reticulum lumen]
   catalyst: ELOVL5/ELOVL2 [endoplasmic reticulum membrane]
   Reactome R-PFA-2046083, GO:0009922, EC 2.3.1.199
   This event has been computationally inferred from an event that has been demonstrated in another species.The inference is based on the homology mapping from PANTHER. Briefly, reactions for which all involved PhysicalEntities (in input, output and catalyst) have a mapped orthologue/paralogue (for complexes at least 75% of components must have a mapping) are inferred to the other species. High level events are also inferred for these events to allow for easier navigation.More details and caveats of the event inference in Reactome. For details on PANTHER see also: http://www.pantherdb.org/about.jsp
2. GPX4-2 reduces 17(S)-Hp-DHA to 17(S)-HDHA: 17(S)-Hp-DHA [cytosol] + 2 GSH [cytosol] => 17(S)-HDHA [cytosol] + H2O [cytosol] + GSSG [cytosol]
   catalyst: GPX4-2 [cytosol]
   Reactome R-PFA-9020273, GO:0047066, EC 1.11.1.12
   This event has been computationally inferred from an event that has been demonstrated in another species.The inference is based on the homology mapping from PANTHER. Briefly, reactions for which all involved PhysicalEntities (in input, output and catalyst) have a mapped orthologue/paralogue (for complexes at least 75% of components must have a mapping) are inferred to the other species. High level events are also inferred for these events to allow for easier navigation.More details and caveats of the event inference in Reactome. For details on PANTHER see also: http://www.pantherdb.org/about.jsp
3. PI is exchanged with PC by PITPNB: PI:PITPNB [Golgi membrane] + PC [Golgi membrane] => PC:PITPNB [Golgi membrane] + PI [Golgi membrane]
   catalyst: PI:PITPNB [Golgi membrane]
   Reactome R-PFA-1483087, GO:0120019
   This event has been computationally inferred from an event that has been demonstrated in another species.The inference is based on the homology mapping from PANTHER. Briefly, reactions for which all involved PhysicalEntities (in input, output and catalyst) have a mapped orthologue/paralogue (for complexes at least 75% of components must have a mapping) are inferred to the other species. High level events are also inferred for these events to allow for easier navigation.More details and caveats of the event inference in Reactome. For details on PANTHER see also: http://www.pantherdb.org/about.jsp
4. KDSR reduces 3-ketosphingoid: H+ [cytosol] + 3-ketosphingoid [endoplasmic reticulum membrane] + NADPH [cytosol] => sphingoid base [cytoplasm] + NADP+ [cytosol]
   catalyst: KDSR [endoplasmic reticulum membrane]
   Reactome R-PFA-428123, GO:0047560, EC 1.1.1.102
   This event has been computationally inferred from an event that has been demonstrated in another species.The inference is based on the homology mapping from PANTHER. Briefly, reactions for which all involved PhysicalEntities (in input, output and catalyst) have a mapped orthologue/paralogue (for complexes at least 75% of components must have a mapping) are inferred to the other species. High level events are also inferred for these events to allow for easier navigation.More details and caveats of the event inference in Reactome. For details on PANTHER see also: http://www.pantherdb.org/about.jsp
5. 1-acyl LPG is acylated to PG by LPGAT: acyl-CoA [cytosol] + 1-acyl LPG [endoplasmic reticulum membrane] => CoA-SH [cytosol] + PG [endoplasmic reticulum membrane]
   catalyst: LPGAT [endoplasmic reticulum membrane]
   Reactome R-PFA-1482539, GO:0003841, EC 2.3.1.51
   This event has been computationally inferred from an event that has been demonstrated in another species.The inference is based on the homology mapping from PANTHER. Briefly, reactions for which all involved PhysicalEntities (in input, output and catalyst) have a mapped orthologue/paralogue (for complexes at least 75% of components must have a mapping) are inferred to the other species. High level events are also inferred for these events to allow for easier navigation.More details and caveats of the event inference in Reactome. For details on PANTHER see also: http://www.pantherdb.org/about.jsp
6. PE is converted to PS by PTDSS2: PE [endoplasmic reticulum membrane] + L-Ser [cytosol] => ETA [cytosol] + PS [endoplasmic reticulum membrane]
   catalyst: PTDSS2 [endoplasmic reticulum membrane]
   Reactome R-PFA-1483089, GO:0016740, EC 2
   This event has been computationally inferred from an event that has been demonstrated in another species.The inference is based on the homology mapping from PANTHER. Briefly, reactions for which all involved PhysicalEntities (in input, output and catalyst) have a mapped orthologue/paralogue (for complexes at least 75% of components must have a mapping) are inferred to the other species. High level events are also inferred for these events to allow for easier navigation.More details and caveats of the event inference in Reactome. For details on PANTHER see also: http://www.pantherdb.org/about.jsp
7. CDP-Cho and DAG are converted to PC by CEPT1 at the ER membrane: DAG [endoplasmic reticulum membrane] + CDP-Cho [cytosol] => CMP [cytosol] + PC [endoplasmic reticulum membrane]
   catalyst: CEPT1:Mg2+/Mn2+ [endoplasmic reticulum membrane]
   Reactome R-PFA-1482961, GO:0004142, EC 2.7.8.2
   This event has been computationally inferred from an event that has been demonstrated in another species.The inference is based on the homology mapping from PANTHER. Briefly, reactions for which all involved PhysicalEntities (in input, output and catalyst) have a mapped orthologue/paralogue (for complexes at least 75% of components must have a mapping) are inferred to the other species. High level events are also inferred for these events to allow for easier navigation.More details and caveats of the event inference in Reactome. For details on PANTHER see also: http://www.pantherdb.org/about.jsp
8. PNPLA5 hydrolyzes TAG: H2O [cytosol] + TAG [cytosol] => LCFA(-) [cytosol] + H+ [cytosol] + DAG [cytosol]
   catalyst: PNPLA5 [cytosol]
   Reactome R-PFA-8848339, GO:0004806, EC 3.1.1.3
   This event has been computationally inferred from an event that has been demonstrated in another species.The inference is based on the homology mapping from PANTHER. Briefly, reactions for which all involved PhysicalEntities (in input, output and catalyst) have a mapped orthologue/paralogue (for complexes at least 75% of components must have a mapping) are inferred to the other species. High level events are also inferred for these events to allow for easier navigation.More details and caveats of the event inference in Reactome. For details on PANTHER see also: http://www.pantherdb.org/about.jsp
9. PI is phosphorylated to PI3P by PIK3C2A/3 at the early endosome membrane: ATP [cytosol] + PI [early endosome membrane] => PI3P [early endosome membrane] + ADP [cytosol]
   catalyst: PIK3C3:Mn2+:PIK3R4:Mn2+ [cytosol]
   Reactome R-PFA-1675939, GO:0016303, EC 2.7.1.137
   This event has been computationally inferred from an event that has been demonstrated in another species.The inference is based on the homology mapping from PANTHER. Briefly, reactions for which all involved PhysicalEntities (in input, output and catalyst) have a mapped orthologue/paralogue (for complexes at least 75% of components must have a mapping) are inferred to the other species. High level events are also inferred for these events to allow for easier navigation.More details and caveats of the event inference in Reactome. For details on PANTHER see also: http://www.pantherdb.org/about.jsp
10. GPX4-2 reduces 17(R)-Hp-DHA to 17(R)-HDHA: 17(R)-Hp-DHA [cytosol] + 2 GSH [cytosol] => 17(R)-HDHA [cytosol] + H2O [cytosol] + GSSG [cytosol]
   catalyst: GPX4-2 [cytosol]
   Reactome R-PFA-9020271, GO:0047066, EC 1.11.1.12
   This event has been computationally inferred from an event that has been demonstrated in another species.The inference is based on the homology mapping from PANTHER. Briefly, reactions for which all involved PhysicalEntities (in input, output and catalyst) have a mapped orthologue/paralogue (for complexes at least 75% of components must have a mapping) are inferred to the other species. High level events are also inferred for these events to allow for easier navigation.More details and caveats of the event inference in Reactome. For details on PANTHER see also: http://www.pantherdb.org/about.jsp
11. ARV1 transports CHOL from ER membrane to plasma membrane: CHOL [endoplasmic reticulum membrane] => CHOL [plasma membrane]
   catalyst: ARV1 [endoplasmic reticulum membrane]
   Reactome R-PFA-5250531, GO:0120015
   This event has been computationally inferred from an event that has been demonstrated in another species.The inference is based on the homology mapping from PANTHER. Briefly, reactions for which all involved PhysicalEntities (in input, output and catalyst) have a mapped orthologue/paralogue (for complexes at least 75% of components must have a mapping) are inferred to the other species. High level events are also inferred for these events to allow for easier navigation.More details and caveats of the event inference in Reactome. For details on PANTHER see also: http://www.pantherdb.org/about.jsp
12. PI3P is dephosphorylated to PI by SACM1L at the Golgi membrane: H2O [cytosol] + PI3P [Golgi membrane] => PI [Golgi membrane] + Pi [cytosol]
   catalyst: SACM1L [Golgi membrane]
   Reactome R-PFA-1676114, GO:0004438, EC 3.1.3.64
   This event has been computationally inferred from an event that has been demonstrated in another species.The inference is based on the homology mapping from PANTHER. Briefly, reactions for which all involved PhysicalEntities (in input, output and catalyst) have a mapped orthologue/paralogue (for complexes at least 75% of components must have a mapping) are inferred to the other species. High level events are also inferred for these events to allow for easier navigation.More details and caveats of the event inference in Reactome. For details on PANTHER see also: http://www.pantherdb.org/about.jsp
13. FDPS dimer transfers IPPP to DMAPP: IPPP [cytosol] + DMAPP [cytosol] => GPP [cytosol] + PPi [cytosol]
   catalyst: holo-FDPS dimer [cytosol]
   Reactome R-PFA-191322, GO:0004161, EC 2.5.1.1
   This event has been computationally inferred from an event that has been demonstrated in another species.The inference is based on the homology mapping from PANTHER. Briefly, reactions for which all involved PhysicalEntities (in input, output and catalyst) have a mapped orthologue/paralogue (for complexes at least 75% of components must have a mapping) are inferred to the other species. High level events are also inferred for these events to allow for easier navigation.More details and caveats of the event inference in Reactome. For details on PANTHER see also: http://www.pantherdb.org/about.jsp
14. PI(4,5)P2 is dephosphorylated to PI4P by SYNJ/INPP5[1] at the plasma membrane: PI(4,5)P2 [plasma membrane] + H2O [cytosol] => Pi [cytosol] + PI4P [plasma membrane]
   catalyst: INPP5(2) [cytosol]
   Reactome R-PFA-1676177, GO:0004439, EC 3.1.3.36
   This event has been computationally inferred from an event that has been demonstrated in another species.The inference is based on the homology mapping from PANTHER. Briefly, reactions for which all involved PhysicalEntities (in input, output and catalyst) have a mapped orthologue/paralogue (for complexes at least 75% of components must have a mapping) are inferred to the other species. High level events are also inferred for these events to allow for easier navigation.More details and caveats of the event inference in Reactome. For details on PANTHER see also: http://www.pantherdb.org/about.jsp
15. acetoacetyl-CoA + CoA <=> 2 acetyl-CoA: CoA-SH [mitochondrial matrix] + ACA-CoA [mitochondrial matrix] => 2 Ac-CoA [mitochondrial matrix]
   catalyst: ACAT1 tetramer [mitochondrial matrix]
   Reactome R-PFA-74181, GO:0003985, EC 2.3.1.9
   This event has been computationally inferred from an event that has been demonstrated in another species.The inference is based on the homology mapping from PANTHER. Briefly, reactions for which all involved PhysicalEntities (in input, output and catalyst) have a mapped orthologue/paralogue (for complexes at least 75% of components must have a mapping) are inferred to the other species. High level events are also inferred for these events to allow for easier navigation.More details and caveats of the event inference in Reactome. For details on PANTHER see also: http://www.pantherdb.org/about.jsp
16. 1-acyl LPC is acylated to PC by LPCAT: acyl-CoA [cytosol] + 1-acyl LPC [endoplasmic reticulum membrane] => CoA-SH [cytosol] + PC [endoplasmic reticulum membrane]
   catalyst: LPCAT [endoplasmic reticulum membrane]
   Reactome R-PFA-1482547, GO:0003841, EC 2.3.1.51
   This event has been computationally inferred from an event that has been demonstrated in another species.The inference is based on the homology mapping from PANTHER. Briefly, reactions for which all involved PhysicalEntities (in input, output and catalyst) have a mapped orthologue/paralogue (for complexes at least 75% of components must have a mapping) are inferred to the other species. High level events are also inferred for these events to allow for easier navigation.More details and caveats of the event inference in Reactome. For details on PANTHER see also: http://www.pantherdb.org/about.jsp
17. HSD17B3,12 hydrogenates 3OOD-CoA to 3HODC-CoA: 3OOD-CoA [cytosol] + H+ [cytosol] + NADPH [cytosol] => 3HODC-CoA [cytosol] + NADP+ [cytosol]
   catalyst: HSD17B3,12 [endoplasmic reticulum membrane]
   Reactome R-PFA-548818, GO:0141040, EC 1.1.1.330
   This event has been computationally inferred from an event that has been demonstrated in another species.The inference is based on the homology mapping from PANTHER. Briefly, reactions for which all involved PhysicalEntities (in input, output and catalyst) have a mapped orthologue/paralogue (for complexes at least 75% of components must have a mapping) are inferred to the other species. High level events are also inferred for these events to allow for easier navigation.More details and caveats of the event inference in Reactome. For details on PANTHER see also: http://www.pantherdb.org/about.jsp
18. PI is phosphorylated to PI3P by PIK3C2A/3 at the late endosome membrane: ATP [cytosol] + PI [late endosome membrane] => ADP [cytosol] + PI3P [late endosome membrane]
   catalyst: PIK3C3:Mn2+:PIK3R4:Mn2+ [cytosol]
   Reactome R-PFA-1676024, GO:0016303, EC 2.7.1.137
   This event has been computationally inferred from an event that has been demonstrated in another species.The inference is based on the homology mapping from PANTHER. Briefly, reactions for which all involved PhysicalEntities (in input, output and catalyst) have a mapped orthologue/paralogue (for complexes at least 75% of components must have a mapping) are inferred to the other species. High level events are also inferred for these events to allow for easier navigation.More details and caveats of the event inference in Reactome. For details on PANTHER see also: http://www.pantherdb.org/about.jsp
19. CDP-DAG is converted to PI by CDIPT: Ins [cytosol] + CDP-DAG [endoplasmic reticulum membrane] => CMP [cytosol] + PI [endoplasmic reticulum membrane]
   catalyst: CDIPT:Mg2+/Mn2+ [endoplasmic reticulum membrane]
   Reactome R-PFA-1482976, GO:0003881, EC 2.7.8.11
   This event has been computationally inferred from an event that has been demonstrated in another species.The inference is based on the homology mapping from PANTHER. Briefly, reactions for which all involved PhysicalEntities (in input, output and catalyst) have a mapped orthologue/paralogue (for complexes at least 75% of components must have a mapping) are inferred to the other species. High level events are also inferred for these events to allow for easier navigation.More details and caveats of the event inference in Reactome. For details on PANTHER see also: http://www.pantherdb.org/about.jsp
20. 2-acyl LPE is acylated to PE by LPEAT: 2-acyl LPE [endoplasmic reticulum membrane] + acyl-CoA [cytosol] => CoA-SH [cytosol] + PE [endoplasmic reticulum membrane]
   catalyst: Homologues of LPCAT4 [endoplasmic reticulum membrane]
   Reactome R-PFA-1482646, GO:0047144, EC 2.3.1.52
   This event has been computationally inferred from an event that has been demonstrated in another species.The inference is based on the homology mapping from PANTHER. Briefly, reactions for which all involved PhysicalEntities (in input, output and catalyst) have a mapped orthologue/paralogue (for complexes at least 75% of components must have a mapping) are inferred to the other species. High level events are also inferred for these events to allow for easier navigation.More details and caveats of the event inference in Reactome. For details on PANTHER see also: http://www.pantherdb.org/about.jsp
21. PA is dephosphorylated to DAG by LPIN: PA [endoplasmic reticulum membrane] + H2O [cytosol] => DAG [endoplasmic reticulum membrane] + Pi [cytosol]
   catalyst: LPIN [endoplasmic reticulum membrane]
   Reactome R-PFA-1483203, GO:0008195, EC 3.1.3.4
   This event has been computationally inferred from an event that has been demonstrated in another species.The inference is based on the homology mapping from PANTHER. Briefly, reactions for which all involved PhysicalEntities (in input, output and catalyst) have a mapped orthologue/paralogue (for complexes at least 75% of components must have a mapping) are inferred to the other species. High level events are also inferred for these events to allow for easier navigation.More details and caveats of the event inference in Reactome. For details on PANTHER see also: http://www.pantherdb.org/about.jsp
22. CDP-ETA and DAG are converted to PE by CEPT1/EPT1: DAG [endoplasmic reticulum membrane] + CDP-ETA [cytosol] => CMP [cytosol] + PE [endoplasmic reticulum membrane]
   catalyst: CEPT1/EPT1 [endoplasmic reticulum membrane]
   Reactome R-PFA-1482962, GO:0004307, EC 2.7.8.1
   This event has been computationally inferred from an event that has been demonstrated in another species.The inference is based on the homology mapping from PANTHER. Briefly, reactions for which all involved PhysicalEntities (in input, output and catalyst) have a mapped orthologue/paralogue (for complexes at least 75% of components must have a mapping) are inferred to the other species. High level events are also inferred for these events to allow for easier navigation.More details and caveats of the event inference in Reactome. For details on PANTHER see also: http://www.pantherdb.org/about.jsp
23. Elongation of docosapentaenoyl-CoA to tetracosapentaenoyl-CoA: DPA-CoA [endoplasmic reticulum lumen] + 2 NADPH [endoplasmic reticulum lumen] + Malonyl-CoA [endoplasmic reticulum lumen] => 2 NADP+ [endoplasmic reticulum lumen] + CoA-SH [endoplasmic reticulum lumen] + TPA-CoA [endoplasmic reticulum lumen] + CO2 [endoplasmic reticulum lumen] + H2O [endoplasmic reticulum lumen]
   catalyst: Homologues of ELOVL2 [endoplasmic reticulum membrane]
   Reactome R-PFA-2046090, GO:0009922, EC 2.3.1.199
   This event has been computationally inferred from an event that has been demonstrated in another species.The inference is based on the homology mapping from PANTHER. Briefly, reactions for which all involved PhysicalEntities (in input, output and catalyst) have a mapped orthologue/paralogue (for complexes at least 75% of components must have a mapping) are inferred to the other species. High level events are also inferred for these events to allow for easier navigation.More details and caveats of the event inference in Reactome. For details on PANTHER see also: http://www.pantherdb.org/about.jsp